# References for The Homeobox; Penetratin (Penetratin) Family (TC 8.A.39)

Batta, G., L. Kárpáti, G.F. Henrique, G. Tóth, S. Tarapcsák, T. Kovács, F. Zákány, I.M. Mándity, and P. Nagy. (2021). Statin-boosted cellular uptake and endosomal escape of penetratin due to reduced membrane dipole potential. Br J Pharmacol. [Epub: Ahead of Print]
Björklund, J., H. Biverståhl, A. Gräslund, L. Mäler, and P. Brzezinski. (2006). Real-time transmembrane translocation of penetratin driven by light-generated proton pumping. Biophys. J. 91: L29-31.
Durzyńska, J., &.#.3.2.1.;. Przysiecka, R. Nawrot, J. Barylski, G. Nowicki, A. Warowicka, O. Musidlak, and A. Goździcka-Józefiak. (2015). Viral and other cell-penetrating peptides as vectors of therapeutic agents in medicine. J Pharmacol Exp Ther 354: 32-42.
Kanjhan, R. and M.C. Bellingham. (2011). Penetratin peptide potentiates endogenous calcium-activated chloride currents in Xenopus oocytes. J. Membr. Biol. 241: 21-29.
Pescina, S., C. Ostacolo, I.M. Gomez-Monterrey, M. Sala, A. Bertamino, F. Sonvico, C. Padula, P. Santi, A. Bianchera, and S. Nicoli. (2018). Cell penetrating peptides in ocular drug delivery: State of the art. J Control Release 284: 84-102.
Takeuchi, T. and S. Futaki. (2016). Current Understanding of Direct Translocation of Arginine-Rich Cell-Penetrating Peptides and Its Internalization Mechanisms. Chem Pharm Bull (Tokyo) 64: 1431-1437.
Thareja, A., H. Hughes, C. Alvarez-Lorenzo, J.J. Hakkarainen, and Z. Ahmed. (2021). Penetration Enhancers for Topical Drug Delivery to the Ocular Posterior Segment-A Systematic Review. Pharmaceutics 13:.
Vale, N., D. Duarte, S. Silva, A.S. Correia, B. Costa, M.J. Gouveia, and A. Ferreira. (2020). Cell-penetrating peptides in oncologic pharmacotherapy: A review. Pharmacol Res 162: 105231.